Pathway figure: Regulated Extracellular Choline Acetyltransferase Activity— The Plausible Missing Link of the Distant Action of Acetylcholine in the Cholinergic Anti-Inflammatory Pathway
Paper: Regulated Extracellular Choline Acetyltransferase Activity— The Plausible Missing Link of the Distant Action of Acetylcholine in the Cholinergic Anti-Inflammatory Pathway. Swetha Vijayaraghavan, et al. PLoS One. 2013;8(6):e65936. PMC3686815, F9
Candidate Homo sapiens genes, from OCR of the figure and alias matching: CHAT, ACHE, APOE

Caption: Extrasynaptic ACh can exert long distant regulatory effects on non-excitable cholinoceptive cells, such as microglia, astrocytes, oligodendrocytes and endothelia, mediated mainly through activation of nicotinic α7-ACh receptors . However, extracellular ACh is highly labile due to extracellular presence of the ACh-degrading enzymes, AChE and BuChE. (1) The finding here of presence of extracellular ACh-synthesizing enzyme, ChAT, proposes a model in which continuous synthesis of ACh counteracted by breakdown could maintain a steady-state equilibrium, which can regulate glial activation status. (2) This equilibrium may also be influenced by neuronal activity, since action potentials by cholinergic neurons, for example, may lead to synchronized production and release of Aβ peptides into the interstitial fluid . (3) These Aβ peptides can interact with AChE and BuChE, and temporarily form BAβA-complexes (BAβACs), in which these enzymes acquire ultrafast catalytic activity, plausibly through induction of certain conformational change in their tertiary structures . (4) The hyperfunctional BAβACs will then effectively shift the equilibrium state towards lower ACh, which in turn leads to the activation of glia with expression of, for example, complement factors. (5) Reuptake of Aβ peptides will result in disintegration of BAβACs, (6) normalization of the steady-state balance, and (7) the initial astroglial status. (8) In AD the presence of the ε4 allele of apolipoprotein E (APOE) gene may disturb the balance additionally due to dysfunctional Aβ re-uptake (clearance) and/or high levels of ApoE protein, a common condition among APOE4 carriers . High ApoE protein will prolong the interaction between cholinesterases and Aβ, leading to gradual accumulation and deposition of BAβACs in the brain. The end stage, BAβACs is deposited together with Aβ peptides in the brain as parts of the Aβ plaques and cerebral amyloid angiopathies, two hallmarks of Alzheimer’s disease brain, which also explains the documented presence of BuChE, AChE and ApoE in these Aβ deposits .
